Organism: Mus musculus
Source: PhosphoSitePlus regulatory sites

Modified sites with a known effect (2):
- Y559 phosphorylation: GRNEESNyEKLLNSN | process: transcription, induced | note: increase in IL-8 production | PMID 26195794
- Y570 phosphorylation: LNSNHSLyCKITPSA | process: transcription, induced | note: increase in IL-8 production | PMID 26195794

Protein: Ceacam20 (CEA cell adhesion molecule 20)
Protein type: Immunoglobulin superfamily; Membrane protein, integral
UniProt: Q9D2Z1
